# CueR regulon

Organism: Pseudomonas putida KT2440
Source: RegPrecise 3
Regulator type: Transcription factor
Regulation mode: activator (repressor)
Size: 4 genes in 3 operons
Method: comparative genomics reconstruction; positions are relative to the first gene's start codon

Regulated operons:
Operon copZ
  Site: ACCTTGTCCTGATGGCAAGCT at -56 (score 5.3)
  copZ (PP0588): Copper chaperone
Operon copA-cueR
  Site: ACCTTGCCTGCGTGGCAAGGT at -53 (score 5.3)
  copA (PP0586): Copper-translocating P-type ATPase (EC 3.6.3.4)
  cueR (PP0585): Copper-responsive transcriptional regulator, MerR family
Operon copZ2
  Site: ACCTTGTCATCGTGTCAAGGT at -71 (score 5.2)
  copZ2 (PP5393): Copper chaperone

Biological process: Copper resistance
Effector: Copper ion, (Cu+)
Regulator family: MerR
Regulator locus tag: PP0585
Regulog: CueR - Pseudomonadaceae
